Relations of Homo sapiens GNB3 in Comparative Toxicogenomics Database, through Pathway Commons
Gene-to-gene relations here were derived automatically, often by joining two papers through a shared chemical. They need not mean that one gene acts on the other.

GNB3 controls consumption of lipid [PMID 11978662].
GNB3 has its expression controlled by TGFB1 [PMID 30165855].
GNB3 has its state changed by ADIPOQ [PMID 19081562, 27156127]; AKR1C3 [PMID 19010312, 20036328, 27156127]; BMP15 [PMID 22366471, 27156127]; BMP2 [PMID 23313114, 27156127]; CGA [PMID 19501113, 20378682, 22451503, 27156127]; CGB3 [PMID 8263139, 18191855, 19368227, 20130263, 22429990, 22461451 and 2 more]; CGB5 [PMID 8263139, 18191855, 19368227, 20130263, 22429990, 22461451 and 2 more]; CGB8 [PMID 8263139, 18191855, 19368227, 20130263, 22429990, 22461451 and 2 more]; COMT [PMID 15288375, 27156127]; CYP19A1 [PMID 9435150, 16024248, 16030167, 16054388, 16569475, 21259292 and 4 more]; CYP1A1 [PMID 27156127, 31374317]; CYP2C19 [PMID 9714305, 27156127]; ESR1 [PMID 1374684, 1381348, 2466336, 2833705, 7543144, 7567982 and 118 more]; ESRRA [PMID 20351196, 27156127]; FGF8 [PMID 1374684, 1381348, 2466336, 2833705, 7543144, 7567982 and 117 more]; FGF9 [PMID 1374684, 1381348, 2466336, 2833705, 7543144, 7567982 and 118 more]; FSHB [PMID 8263139, 17028438, 18535249, 19081562, 19501113, 22067323 and 12 more]; GDF9 [PMID 22366471, 27156127]; HSD17B1 [PMID 16054388, 18855374, 27156127]; HSD17B12 [PMID 16166196, 17280614, 17641292, 27156127]; HSD17B2 [PMID 16054388, 27156127]; HSD17B4 [PMID 16054388, 27156127]; HSD17B7 [PMID 16054388, 27156127]; IGF1 [PMID 17656051, 19081562, 21239528, 21315524, 22798350, 23152920 and 2 more]; IGF2 [PMID 24055520, 27156127].
GNB3 has its state changed by LHB [PMID 8263139, 19394185, 23433069, 27156127]; NAMPT [PMID 23315983, 27156127]; PRL [PMID 2943108, 12650681, 27156127]; SULT1E1 [PMID 27156127]; TGFB1 [PMID 18635743, 27156127]; TNF [PMID 16030167, 27156127].
GNB3 is affected by 17beta-estradiol [PMID 27156127, 30165855]; Copper [PMID 30911355]; Rosiglitazone [PMID 19556978]; atrazine [PMID 22378314]; chelator [PMID 30911355]; cytarabine [PMID 21198554]; folic acid [PMID 21867686]; gallic acid [PMID 34408198]; iron dichloride [PMID 35984750]; leflunomide [PMID 28988120]; picoxystrobin [PMID 33512557]; silicon dioxide [PMID 25895662]; sunitinib [PMID 31533062]; tebufenpyrad [PMID 33512557]; thifluzamide [PMID 33512557]; triclosan [PMID 30510588]; urethane [PMID 28818685]; valproic acid [PMID 29154799].
GNB3 is in a complex with ESR1; GNG2 [PMID 25733868]; GNG3 [PMID 25733868]; GNGT1 [PMID 25733868].